Fbxw4: innate immunity interactions
Curated in InnateDB. Organism: Mus musculus.

CUL1 interacts with Fbxw4 (physical association). anti tag coimmunoprecipitation, kidney cell line, PMID 11735228
SKP1 interacts with Fbxw4 (physical association). anti tag coimmunoprecipitation, kidney cell line, PMID 11735228